multisite-specific tRNA:(cytosine-C(5))-methyltransferase
Rhea reaction RHEA:42944

Enzyme classification: EC 2.1.1.202, multisite-specific tRNA:(cytosine-C(5))-methyltransferase
Equation: cytidine(40) in tRNA precursor + S-adenosyl-L-methionine = 5-methylcytidine(40) in tRNA precursor + S-adenosyl-L-homocysteine + H(+)
Left side:
- cytidine(40) in tRNA precursor: GENERIC:10292; reactive part CMP residue (CHEBI:82748, position 40)
- S-adenosyl-L-methionine [S-adenosyl-L-methionine zwitterion]: CHEBI:59789; formula C15H23N6O5S, charge 1; SMILES C[S+](CC[C@H]([NH3+])C(=O)[O-])C[C@H]1O[C@@H](n2cnc3c(N)ncnc32)[C@H](O)[C@@H]1O
Right side:
- 5-methylcytidine(40) in tRNA precursor: GENERIC:10296; reactive part 5-methylcytidine 5'-phosphate residue (CHEBI:74483, position 40)
- S-adenosyl-L-homocysteine [S-adenosyl-L-homocysteine zwitterion]: CHEBI:57856; formula C14H20N6O5S, charge 0; SMILES Nc1ncnc2c1ncn2[C@@H]1O[C@H](CSCC[C@H]([NH3+])C(=O)[O-])[C@@H](O)[C@H]1O
- H(+) [hydron]: CHEBI:15378; formula H, charge 1; SMILES [H+]
Reaction SMILES (left to right): *O[C@H]1[C@@H](O)[C@H](N2C=CC(N)=NC2=O)O[C@@H]1COP(*)(=O)[O-].C[S+](CC[C@H]([NH3+])C(=O)[O-])C[C@H]1O[C@@H](N2C=NC3=C2N=CN=C3N)[C@H](O)[C@@H]1O>>*O[C@H]1[C@@H](O)[C@H](N2C=C(C)C(N)=NC2=O)O[C@@H]1COP(*)(=O)[O-].NC1=NC=NC2=C1N=CN2[C@@H]1O[C@H](CSCC[C@H]([NH3+])C(=O)[O-])[C@@H](O)[C@H]1O.[H+]
Status: approved, chemically balanced.
Gene Ontology function: GO:0016428 tRNA (cytidine-N5)-methyltransferase activity
Cross-references: MetaCyc RXN-11857; KEGG R00595
Specific form of: a cytidine in tRNA + S-adenosyl-L-methionine = a 5-methylcytidine in tRNA + S-adenosyl-L-homocysteine + H(+) (RHEA:61468)

Enzymes curated in Swiss-Prot (2 proteins, 2 organisms):
- Saccharomyces cerevisiae (strain ATCC 204508 / S288c) (Baker's yeast): NCL1, Multisite-specific tRNA:(cytosine-C(5))-methyltransferase (P38205; experimental; PMID:10445884)
- Methanocaldococcus jannaschii (strain ATCC 43067 / DSM 2661 / JAL-1 / JCM 10045 / NBRC 100440) (Methanococcus jannaschii): trm4, tRNA (cytosine(48)-C(5))-methyltransferase (Q60343; curator inference; PMID:20600111)

Literature: PMID:9207014, PMID:3537724, PMID:10445884, PMID:17475914
